MNXR199023: reaction in the MetaNetX namespace

Reaction: 19-Hydroxycucurbitadienol (MNXM1556130) + [Reduced NADPH---hemoprotein reductase] (MNXM728239) + O2 (MNXM735438) = 19,25-Dihydroxycucurbitadienol (MNXM1556131) + [Oxidized NADPH---hemoprotein reductase] (MNXM729103) + H2O (WATER)
Not balanced or not checked.
EC numbers: 1.14.14.-

The same reaction in each source database:
- KEGG R12834: 19-Hydroxycucurbitadienol + [Reduced NADPH---hemoprotein reductase] + Oxygen <=> 19,25-Dihydroxycucurbitadienol + [Oxidized NADPH---hemoprotein reductase] + H2O
